Pathway figure: Pro-inflammatory cytokines mediate GPCR dysfunction
Paper: Pro-inflammatory cytokines mediate GPCR dysfunction. Maradumane L. Mohan, et al. J Cardiovasc Pharmacol. ;70(2):61-73. PMC5483210, F2
Candidate Homo sapiens genes, from OCR of the figure and alias matching: TNF, TNFRSF1A, GRK2, TNFRSF1B

Caption: It is known that epinephrine binding to βAR activates downstream signaling playing a role in cardiac contraction. However, it is well established that sustained sympathetic overdrive leads to deleterious cardiac dysfunction and is associated with βAR dysfunction. In addition, increasing evidence shows that sympathetic overdrive leads to generation of pro-inflammatory cytokines including TNFα. Increased TNFα would bind to TNFR1 and R2 receptors that will non-canonically recruit GRK2 to βAR complex inhibiting βAR signaling. This inhibition of βAR signaling in other words represents βAR dysfunction, a phenotype observed in conditions of heart failure. Therefore, in this context it is important to note that sympathetic overdrive in addition to directly altering βAR function could have consequences that are mediated by altering TNFα and shows an additional pathway that regulate βAR function in various cell types.
